WDR17 (Homo sapiens): relations recorded in Comparative Toxicogenomics Database
Pathway Commons computed the links between genes from records about chemicals. Many just mean that two genes share a chemical or a treatment in the cited papers.

WDR17 has its expression controlled by NOG [PMID 27188386].
WDR17 has its state changed by CXCL8 [PMID 25435355, 28238931]; HSPA1A [PMID 25435355, 31730894].
WDR17 is affected by 8-Br-cAMP [PMID 22079614]; CGP 52608 [PMID 28238834]; FR900359 [PMID 37730182]; N(alpha)-methyl-L-tryptophan [PMID 31054353]; Vincristine [PMID 23649840]; aflatoxin B1 [PMID 27153756]; aristolochic acid A [PMID 33212167]; benzo[a]pyrene [PMID 22316170, 25435355, 27901495, 30157460]; clorgyline [PMID 19691856]; dorsomorphin [PMID 27188386]; paracetamol [PMID 26690555, 33387578]; potassium chromate [PMID 22714537]; sodium arsenite [PMID 23876855]; sunitinib [PMID 31533062]; trichostatin A [PMID 24935251]; valproic acid [PMID 17292431, 23179753, 24935251, 25979313, 26272509, 27188386 and 1 more].
WDR17 is in a complex with RORA.